methylformamide
Mus musculus, Comparative Toxicogenomics Database, MeSH C002950

Methylformamide analog results in increased expression of mRNA:
- Angptl4, Aox1, Brd2, Cacybp, Ccl3, Ccn2, Cdc45, Clstn2, Dnaja1, Dusp6, Fgf21, Fos, Gabarapl1, Gdf15, Gdf9, Grpel2, Gsdme, Habp2, Hbp1, Hspa8, Hspd1, Hsph1, Lpin2, Nr1d2, Plk3, Ppp1r10, Sgk1, Sgk2, Sirt1, Slc38a2, Slc39a8, Srpk2, Topors, Ugp2, Usp9x, Vegfd, Zfx (PMID 17040096)

Methylformamide results in increased expression of mRNA:
- Angptl4, Aox1, Brd2, Cacybp, Ccl3, Ccn2, Cdc45, Clstn2, Dnaja1, Dusp6, Fgf21, Fos, Gabarapl1, Gdf15, Gdf9, Grpel2, Gsdme, Habp2, Hbp1, Hspa8, Hspd1, Hsph1, Lpin2, Nr1d2, Plk3, Ppp1r10, Sgk1, Sgk2, Sirt1, Slc38a2, Slc39a8, Srpk2, Topors, Ugp2, Usp9x, Vegfd, Zfx (PMID 17040096)

Methylformamide affects the expression of mRNA:
- Adamts7, Arl4a, Csnk1d, Cxadr, Dnmt3a, Dusp10, Entpd5, Gclc, Gsta2, Gtf2ird1, Gtpbp2, Hmgcr, Hmox1, Hspa1b, Hspb1, Hspb8, Ikbkg, Klf6, Lgals7, Ly96, Mafk, NDR1, Pgd, Pnrc1, Rbpms, Rcan1, Sqstm1, Srxn1, Tnfaip6, Trib3, Txnrd1, Ubap1, Ugdh, Zwint (PMID 17040096)

Methylformamide analog affects the expression of mRNA:
- Adamts7, Arl4a, Csnk1d, Cxadr, Dnmt3a, Dusp10, Entpd5, Gclc, Gsta2, Gtf2ird1, Gtpbp2, Hmgcr, Hmox1, Hspa1b, Hspb1, Hspb8, Ikbkg, Klf6, Lgals7, Ly96, Mafk, NDR1, Pgd, Pnrc1, Rbpms, Rcan1, Sqstm1, Srxn1, Tnfaip6, Trib3, Txnrd1, Ubap1, Ugdh, Zwint (PMID 17040096)

Methylformamide analog results in decreased expression of mRNA:
- Ampd2, Ankrd10, Anxa6, B3galnt1, Birc2, Cavin2, Ccnd1, Ccnd2, Cish, Dusp7, Egfr, Fn1, Gas2, H2-DMb2, Hnrnpa2b1, Il15ra, Il1rap, Inpp1, Kcnk5, Kdm2b, Lipg, Nde1, Noct, Rtp3, Slc25a19, Srebf1, Thrsp, Tob1, Zfp467 (PMID 17040096)

Methylformamide results in decreased expression of mRNA:
- Ampd2, Ankrd10, Anxa6, B3galnt1, Birc2, Cavin2, Ccnd1, Ccnd2, Cish, Dusp7, Egfr, Fn1, Gas2, H2-DMb2, Hnrnpa2b1, Il15ra, Il1rap, Inpp1, Kcnk5, Kdm2b, Lipg, Nde1, Noct, Rtp3, Slc25a19, Srebf1, Thrsp, Tob1, Zfp467 (PMID 17040096)

Interactions in context:
- methylformamide inhibits the reaction [SLC14A1 protein affects the transport of Urea] (PMID 17506977)
- SLC14A1 protein affects the transport of methylformamide (PMID 17506977)
